Relations of Homo sapiens NUDCD3 in Comparative Toxicogenomics Database, through Pathway Commons

NUDCD3 is affected by 2-methylcholine [PMID 21179406]; azoxystrobin [PMID 33512557]; butanal [PMID 26079696]; cadmium atom [PMID 35301059]; copper(II) sulfate [PMID 19549813]; deguelin [PMID 33512557]; ivermectin [PMID 32959892]; lead(0) [PMID 28903495]; methotrexate [PMID 24449571]; methylmercury chloride [PMID 34089799]; perfluorononanoic acid [PMID 25812627]; perfluorooctane-1-sulfonic acid [PMID 25812627]; perfluorooctanoic acid [PMID 25812627]; picoxystrobin [PMID 33512557]; rotenone [PMID 33512557].